MNXR181148: alcohol dehydrogenase [NAD(P)+]

Reaction: H(+) (MNXM1) + NADPH (MNXM738702) + Phellandral (MNXM74856) = (1R,2S,4S)-neoisodihydrocarveol (MNXM4904) + NADP(+) (MNXM5)
Mass and charge balanced.
Compounds:
- H(+) (MNXM1; mnx:PROTON), H, charge 1, SMILES [H+]
- NADPH (MNXM738702; chebi:57783), C21H26N7O17P3, charge -4, SMILES NC(=O)C1=CN([C@@H]2O[C@H](COP(=O)([O-])OP(=O)([O-])OC[C@H]3O[C@@H](N4C=NC5=C4N=CN=C5N)[C@H](OP(=O)([O-])[O-])[C@@H]3O)[C@@H](O)[C@H]2O)C=CC1
- Phellandral (MNXM74856; chebi:167401), C10H16O, charge 0, SMILES CC(C)C1CC=C(C=O)CC1
- (1R,2S,4S)-neoisodihydrocarveol (MNXM4904; chebi:153), C10H18O, charge 0, SMILES C=C(C)[C@H]1CC[C@@H](C)[C@@H](O)C1
- NADP(+) (MNXM5; chebi:58349), C21H25N7O17P3, charge -3, SMILES NC(=O)C1=CC=C[N+]([C@@H]2O[C@H](COP(=O)([O-])OP(=O)([O-])OC[C@H]3O[C@@H](N4C=NC5=C4N=CN=C5N)[C@H](OP(=O)([O-])[O-])[C@@H]3O)[C@@H](O)[C@H]2O)=C1
EC numbers: 1.1.1.71 (alcohol dehydrogenase [NAD(P)(+)])

The same reaction in each source database:
- ModelSEED rxn35812 (alcohol dehydrogenase [NAD(P)+]; ALCOHOL-DEHYDROGENASE-NADP+-RXN.c.metaexp.CPD-10033_CPD-12467_NADP_NADPH; alcohol dehydrogenase [NAD(P)]; alcohol:NAD(P)+ oxidoreductase; aldehyde reductase (NADPH/NADH); retinal reductase): NADP + (1R,2S,4S)- Neoiso-dihydrocarveol = NADPH + H+ + 4-isopropylcyclohexenecarbaldehyde
